An enzyme class
Reactions measured:
- NAD+ + Coenzyme A + Acetaldehyde <-> NADH + H+ + Acetyl-CoA
- NAD+ + Coenzyme A + Butanal <-> NADH + H+ + Butanoyl-CoA
- NADP+ + Coenzyme A + Butanal <-> H+ + NADPH + Butanoyl-CoA
- H+ + NADPH + Acetyl-CoA <-> NADP+ + Coenzyme A + Acetaldehyde
- NAD+ + Coenzyme A + Propanal <-> NADH + H+ + Propanoyl-CoA
- NAD+ + Coenzyme A + 2-Methylpropanal <-> NADH + H+ + 2-Methylpropanal-CoA

EC 1.2.1.10, acetaldehyde dehydrogenase (acetylating) (SABIO-RK enzyme)
Other names: acetaldehyde:NAD+ oxidoreductase (CoA-acetylating); aldehyde dehydrogenase (acylating); ADA; acylating acetaldehyde dehyrogenase; DmpF
Class: Oxidoreductases > Acting on the aldehyde or oxo group of donors > With NAD(+) or NADP(+) as acceptor